Calm1-Ryr1 complex
Rattus norvegicus, CORUM

Functions: regulation of muscle contraction
Purification: electron microscopy
Reference: PMID 11694536

Subunits (2):
- Calm1 (calmodulin 1): Calmodulin
- Ryr1 (ryanodine receptor 1): Ryanodine receptor 1
